Organism: Streptococcus agalactiae serotype Ia (strain ATCC 27591 / A909 / CDC SS700)

Sub-pathway: riboflavin from 2-hydroxy-3-oxobutyl phosphate and 5-amino-6-(D-ribitylamino)uracil
Step 1 of 2: 6,7-dimethyl-8-ribityllumazine synthase, gene ribH (SAK_0875), UniProt Q3K1V6, EC 2.5.1.78
  (2S)-2-hydroxy-3-oxobutyl phosphate + 5-amino-6-(D-ribitylamino)uracil = 6,7-dimethyl-8-(1-D-ribityl)lumazine + phosphate + 2 H2O + H(+) [RHEA:26152]
  Evidence for the pathway: by sequence model

Pathway: riboflavin biosynthesis (cofactor biosynthesis) in Streptococcus agalactiae serotype Ia (strain ATCC 27591 / A909 / CDC SS700).
